MNXR181286: alcohol dehydrogenase [NAD(P)+]

Reaction: (R)-(+)-citronellal (MNXM5387) + NADPH (MNXM738702) = NADP(+) (MNXM5) + (S)-alpha-terpineol (MNXM734480)
Not balanced or not checked.
Compounds:
- (R)-(+)-citronellal (MNXM5387; chebi:299), C10H18O, charge 0, SMILES CC(C)=CCC[C@@H](C)CC=O
- NADPH (MNXM738702; chebi:57783), C21H26N7O17P3, charge -4, SMILES NC(=O)C1=CN([C@@H]2O[C@H](COP(=O)([O-])OP(=O)([O-])OC[C@H]3O[C@@H](N4C=NC5=C4N=CN=C5N)[C@H](OP(=O)([O-])[O-])[C@@H]3O)[C@@H](O)[C@H]2O)C=CC1
- NADP(+) (MNXM5; chebi:58349), C21H25N7O17P3, charge -3, SMILES NC(=O)C1=CC=C[N+]([C@@H]2O[C@H](COP(=O)([O-])OP(=O)([O-])OC[C@H]3O[C@@H](N4C=NC5=C4N=CN=C5N)[C@H](OP(=O)([O-])[O-])[C@@H]3O)[C@@H](O)[C@H]2O)=C1
- (S)-alpha-terpineol (MNXM734480; chebi:128), C10H18O, charge 0, SMILES CC1=CC[C@@H](C(C)(C)O)CC1
EC numbers: 1.1.1.71 (alcohol dehydrogenase [NAD(P)(+)])

The same reaction in each source database:
- ModelSEED rxn35951 (alcohol dehydrogenase [NAD(P)+]; ALCOHOL-DEHYDROGENASE-NADP+-RXN.c.metaexp.CPD-12885_CPD-4887_NADP_NADPH; alcohol dehydrogenase [NAD(P)]; alcohol:NAD(P)+ oxidoreductase; aldehyde reductase (NADPH/NADH); retinal reductase): NADP + H+ + (L)-alpha-Terpineol = NADPH + (R)-(+)-Citronellal
